E3 ubiquitin ligase: Klhl41 (kelch-like 41)
Species: Mus musculus
Database: UbiBrowser, known E3 ligase substrates
Description: E3 family: BTB_3

Substrates (1):
- Nrap (nebulin-related anchoring protein): Dysregulation of NRAP degradation by KLHL41 contributes to pathophysiology in nemaline myopathy.; PMID 30986853
